Transcriptional regulation by RUNX3

Organism: Homo sapiens
Source: Reactome R-HSA-8878159

The transcription factor RUNX3 is a RUNX family member. All RUNX family members, RUNX1, RUNX2 and RUNX3, possess a highly conserved Runt domain, involved in DNA binding. For a more detailed description of the structure of RUNX proteins, please refer to the pathway 'Transcriptional regulation by RUNX1'. Similar to RUNX1 and RUNX2, RUNX3 forms a transcriptionally active heterodimer with CBFB (CBF-beta). Studies in mice have shown that RUNX3 plays a role in neurogenesis and development of T lymphocytes. RUNX3 is implicated as a tumor suppressor gene in various human malignancies.
During nervous system formation, the Cbfb:Runx3 complex is involved in development of mouse proprioceptive dorsal root ganglion neurons by regulating expression of Ntrk3 (Neurotrophic tyrosine kinase receptor type 3) and possibly other genes (Inoue et al. 2002, Kramer et al. 2006, Nakamura et al. 2008, Dykes et al. 2011, Ogihara et al. 2016). It is not yet known whether RUNX3 is involved in human neuronal development and neuronal disorders.
RUNX3 plays a major role in immune response. RUNX3 regulates development of T lymphocytes. In mouse hematopoietic stem cells, expression of Runx3 is regulated by the transcription factor TAL1 (Landry et al. 2008). RUNX3 promotes the CD8+ lineage fate in developing thymocytes. In the CD4+ thymocyte lineage in mice, the transcription factor ThPOK induces transcription of SOCS family members, which repress Runx3 expression (Luckey et al. 2014). RUNX3, along with RUNX1 and ETS1, is implicated in regulation of transcription of the CD6 gene, encoding a lymphocyte surface receptor expressed on developing and mature T cells (Arman et al. 2009). RUNX3 and ThPOK regulate intestinal CD4+ T cell immunity in a TGF-beta and retinoic acid-dependent manner, which is important for cellular defense against intestinal pathogens (Reis et al. 2013). Besides T lymphocytes, RUNX3 is a key transcription factor in the commitment of innate lymphoid cells ILC1 and ILC3 (Ebihara et al. 2015). RUNX3 regulates expression of CD11A and CD49D integrin genes, involved in immune and inflammatory responses (Dominguez-Soto et al. 2005). RUNX3 is involved in mouse TGF-beta-mediated dendritic cell function and its deficiency is linked to airway inflammation (Fainaru et al. 2004).
In addition to its developmental role, RUNX3 is implicated as a tumor suppressor. The loss of RUNX3 expression and function was first causally linked to the genesis and progression of human gastric cancer (Li et al. 2002). Expression of RUNX3 increases in human pancreatic islet of Langerhans cells but not in pancreatic adenocarcinoma cells in response to differentiation stimulus (serum withdrawal) (Levkovitz et al. 2010). Hypermethylation of the RUNX3 gene is associated with an increased risk for progression of Barrett's esophagus to esophageal adenocarcinoma (Schulmann et al. 2005). Hypermethylation-mediated silencing of the RUNX3 gene expression is also frequent in granulosa cell tumors (Dhillon et al. 2004) and has also been reported in colon cancer (Weisenberger et al. 2006), breast cancer (Lau et al. 2006, Huang et al. 2012), bladder cancer (Wolff et al. 2008) and gastric cancer (Li et al. 2002). In colorectal cancer, RUNX3 is one of the five markers in a gene panel used to classify CpG island methylator phenotype (CIMP+) (Weisenberger et al. 2006).
RUNX3 and CBFB are frequently downregulated in gastric cancer. RUNX3 cooperates with TGF-beta to maintain homeostasis in the stomach and is involved in TGF-beta-induced cell cycle arrest of stomach epithelial cells. Runx3 knockout mice exhibit decreased sensitivity to TGF-beta and develop gastric epithelial hyperplasia (Li et al. 2002, Chi et al. 2005). RUNX3-mediated inhibition of binding of TEADs:YAP1 complexes to target promoters is also implicated in gastric cancer suppression (Qiao et al. 2016).
RUNX3 is a negative regulator of NOTCH signaling and RUNX3-mediated inhibition of NOTCH activity may play a tumor suppressor role in hepatocellular carcinoma (Gao et al. 2010, Nishina et al. 2011).
In addition to RUNX3 silencing through promoter hypermethylation in breast cancer (Lau et al. 2006), Runx3+/- mice are predisposed to breast cancer development. RUNX3 downregulates estrogen receptor alpha (ESR1) protein levels in a proteasome-dependent manner (Huang et al. 2012).
Besides its tumor suppressor role, mainly manifested through its negative effect on cell proliferation, RUNX3 can promote cancer cell invasion by stimulating expression of genes involved in metastasis, such as osteopontin (SPP1) (Whittle et al. 2015).
Evidence (PubMed): 12352981, 16818622, 16164020, 16446142, 18385258, 18184866, 14765120, 19446338, 18676844, 20615577, 21203558, 16135801, 26364597, 21637926, 26414766, 16804544, 23334789, 26061886, 11955451, 21734270, 24880459, 15824739, 15574200, 21706051, 26004068, 19800882

Part of: Generic Transcription Pathway
Contains the pathways:
- RUNX3 regulates BCL2L11 (BIM) transcription
- Regulation of RUNX3 expression and activity
- RUNX3 regulates WNT signaling
- RUNX3 regulates YAP1-mediated transcription
- RUNX3 regulates NOTCH signaling
- RUNX3 Regulates Immune Response and Cell Migration
- RUNX3 regulates RUNX1-mediated transcription
- RUNX3 regulates p14-ARF
- RUNX3 regulates CDKN1A transcription

Genes (sub-pathways included) (87): ADRM1, BCL2L11, BRD2, CBFB, CCN2, CCND1, CDKN1A, CDKN2A, CREBBP, CTNNB1, EP300, FOXO3, HDAC4, HES1, ITGA4, ITGAL, JAG1, KAT2A, KAT2B, KRAS, LEF1, LOC100506403, MAML1, MAML2, MAML3, MAMLD1, MDM2, MYC, NOTCH1, PSMA1, PSMA2, PSMA3, PSMA4, PSMA5, PSMA6, PSMA7, PSMB1, PSMB2, PSMB3, PSMB4, PSMB5, PSMB6, PSMB7, PSMC1, PSMC2, PSMC3, PSMC4, PSMC5, PSMC6, PSMD1, PSMD11, PSMD12, PSMD13, PSMD14, PSMD2, PSMD3, PSMD6, PSMD7, PSMD8, RBPJ, RORC, RPS27A, RUNX1, RUNX3, SEM1, SMAD3, SMAD4, SMURF1, SMURF2, SNW1, SPP1, SRC, TCF7, TCF7L1, TCF7L2, TEAD1, TEAD2, TEAD3, TEAD4, TGFB1, TP53, UBA52, UBB, UBC, WWTR1, YAP1, ZFHX3